MNXR113098: geranylgeranyl-diphosphate diphosphate-lyase (elisabethatriene-forming)

Reaction: diphosphate (MNXM11) + elisabethatriene (MNXM5147) = (2E,6E,10E)-geranylgeranyl diphosphate (MNXM728266)
Mass and charge balanced.
Compounds:
- diphosphate (MNXM11; chebi:33019), HO7P2, charge -3, SMILES [H]OP(=O)([O-])OP(=O)([O-])[O-]
- elisabethatriene (MNXM5147; chebi:52461), C20H32, charge 0, SMILES C=C1C=C2[C@H](CC1)[C@@H](C)CC[C@@H]2[C@@H](C)CCC=C(C)C
- (2E,6E,10E)-geranylgeranyl diphosphate (MNXM728266; chebi:58756), C20H33O7P2, charge -3, SMILES CC(C)=CCC/C(C)=C/CC/C(C)=C/CC/C(C)=C/COP(=O)([O-])OP(=O)([O-])[O-]
EC numbers: 4.2.3.41 (elisabethatriene synthase)

The same reaction in each source database:
- KEGG R09685 (geranylgeranyl-diphosphate diphosphate-lyase (elisabethatriene-forming)): Geranylgeranyl diphosphate <=> Elisabethatriene + Diphosphate
- MetaCyc RXN-10630: geranylgeranyl diphosphate => elisabethatriene + diphosphate
- ModelSEED rxn16529 (geranylgeranyl-diphosphate diphosphate-lyase (elisabethatriene-forming); R09685; elisabethatriene cyclase; elisabethatriene synthase): Geranylgeranyl diphosphate = PPi + H+ + Elisabethatriene
